Organism: Arabidopsis thaliana
Source: AraCyc 15.0

Reaction steps:
1. Cu2+ [in] + H2O [in] + ATP [in] => Cu2+ [out] + ADP [in] + phosphate [in] + H+ [in] (EC 3.6.3.4; location: extracellular space to cytosol)
   enzyme: Cu2+-exporting ATPase, encoded by AT5G21930.1, AT5G44790.1, AT1G63440.1; evidence: computational
   enzyme: copper-transporting ATPase, encoded by HMA5; evidence: experimental, PMID 18701674
   enzyme: Cu2+-exporting ATPase, encoded by AT4G33520.2; located in chloroplast membrane; evidence: computational

Genes (4): PAA2, RAN1, HMA5, PAA1

The pathway described above is: copper transport II

Identifier: PWY-6137
Synonyms: copper transport in roots
Pathway class: Transport
Evidence: experimental
References: PMID 18701674

Summary:
Copper is an important element that particpates in a number of enzymatic reactions; in photorespiration, elctron transport, in ethylene signalling and many other metabolic processes that have copper containing enzymes catalyzing various reactions [PMID 18701674]. A number P-Type ATPases have been characterized in plant species that regulate Cu2+. The Cu2+ homeostasis has been studied in different organs of Arabidopsis thaliana, and the Cu2+ regulation in shoots is shown in PWY-6135. In the above copper transport II, the Cu2+ accumulation, tolerance and avoidance of toxicity that occurs in roots of Arabidopsis thaliana is known to be distinct from PWY-6135.

Attempts to breed Cu2+ tolerant varietes has been taken up and the genetic mechanism underlying Cu2+ regulation understood so that it can be transferred to commericially important plants, in addition to being used in land reclaimation projects of areas that have become contaminated due to high concentrations of heavy metals [PMID 18701674].
